EC 3.1.7.5: geranylgeranyl diphosphate diphosphatase (BRENDA)
Reaction: geranylgeranyl diphosphate + H2O = geranylgeraniol + diphosphate
Class: Hydrolases > Acting on ester bonds > Diphosphoric-monoester hydrolases
Synonyms: geranylgeranyl diphosphate phosphatase, GGPP phosphatase, PDP, prenyl diphosphate phosphatase
KEGG pathways: Biosynthesis of secondary metabolites; Diterpenoid biosynthesis
MetaCyc pathways: plaunotol biosynthesis

Protein:
- Croton stellatopilosus [Nualkaew 2006, Nualkaew 2005]
- K4FKJ1; Croton stellatopilosus [Nualkaew 2013]

Natural substrates and products:
- geranylgeranyl diphosphate + H2O -> geranylgeraniol + diphosphate (the enzyme is involved in the biosynthesis of plaunotol, a commercial anti-peptic acyclic diterpenoid); Croton stellatopilosus [Nualkaew 2006]

Substrates and products:
- no activity with isopentenyl diphosphate, isoenzyme PI and PII; Croton stellatopilosus [Nualkaew 2006]
- farnesyl diphosphate + H2O -> farnesol + diphosphate (11% of the activity with geranylgeranyl diphosphate, isoenzyme PI. 23% of the activity with geranylgeranyl diphosphate, isoenzyme PII); Croton stellatopilosus [Nualkaew 2006]
- geranyl diphosphate + H2O -> geraniol + diphosphate (7% of the activity with geranylgeranyl diphosphate, isoenzyme PI. 10% of the activity with geranylgeranyl diphosphate, isoenzyme PII); Croton stellatopilosus [Nualkaew 2006]
- geranylgeranyl diphosphate + H2O -> geranylgeraniol + diphosphate; Croton stellatopilosus [Nualkaew 2006, Nualkaew 2013]
- geranylgeranyl diphosphate + H2O -> geranylgeraniol + diphosphate (formation of geranylgeraniol from geranylgeranyl diphosphate proceeds in the chloroplasts via two successive monodephosphorylation reactions); Croton stellatopilosus [Nualkaew 2005]
- geranylgeranyl phosphate + H2O -> geranylgeraniol + phosphate; Croton stellatopilosus [Nualkaew 2005]

Metals and ions:
- both activities (isoenzyme I and II) are Mg2+-independent; Croton stellatopilosus [Nualkaew 2006]
- K+ (1.0 mM, 18% inhibition of isoenzyme PI, slight activation (1.1fold) of isoenzyme PII); Croton stellatopilosus [Nualkaew 2006]

Inhibitors (-):
- isoenzyme PI shows no substrate inhibition by geranylgeranyl diphosphate, no inhibition by 1.0 mM Zn2+ or K+ and very low inhibition by 1 mM Na+; Croton stellatopilosus [Nualkaew 2006]
- Co2+ (1.0 mM, complete inhibition of isoenzyme PII, 21% inhibition of isoenzyme PI); Croton stellatopilosus [Nualkaew 2006]
- geranylgeranyl diphosphate (substrate inhibition above 0.2 mM, isoenzyme PII. Isoenzyme PI shows no substrate inhibition); Croton stellatopilosus [Nualkaew 2006]
- K+ (1.0 mM, 18% inhibition of isoenzyme PI, slight activation (1.1fold) of isoenzyme PII); Croton stellatopilosus [Nualkaew 2006]
- Mn2+ (1.0 mM, complete inhibition of isoenzyme PII, 4% inhibition of isoenzyme PI); Croton stellatopilosus [Nualkaew 2006]
- Na+ (1.0 mM, 23% inhibition of isoenzyme PI, 5% inhibition of isoenzyme PII); Croton stellatopilosus [Nualkaew 2006]
- Na2MoO4 (1.0 mM, complete inhibition of isoenzyme PI and isoenzyme PII); Croton stellatopilosus [Nualkaew 2006]
- Zn2+ (1.0 mM, complete inhibition of isoenzyme PII, no inhibition of isoenzyme PI); Croton stellatopilosus [Nualkaew 2006]

KM:
- 0.1 mM for geranylgeranyl diphosphate (pH 7.0, 30°C, isoenzyme II); Croton stellatopilosus [Nualkaew 2006]
- 0.2 mM for geranylgeranyl diphosphate (pH 7.0, 30°C, isoenzyme I); Croton stellatopilosus [Nualkaew 2006]

Specific activity:
- 0.04 µmol/min/mg (isoenzyme PI); Croton stellatopilosus [Nualkaew 2006]
- 0.35 µmol/min/mg (isoenzyme PII); Croton stellatopilosus [Nualkaew 2006]

Localisation:
- chloroplast; Croton stellatopilosus [Nualkaew 2005]
- membrane (bound to); Croton stellatopilosus [Nualkaew 2006]
- membrane (deduced amino acid sequence shows 6 hydrophobic transmembrane regions); Croton stellatopilosus [Nualkaew 2013]

Source tissue:
- leaf; Croton stellatopilosus [Nualkaew 2006, Nualkaew 2005, Nualkaew 2013]

Variants:
- construction of a series of N-terminal deletion mutants based on the locations of the transmembrane regionsand phosphatase motifs. The absence of the first transmembrane region yields a higher expression level than does the full-length cDNA construct, whereas the absence of the first two transmembrane regions prevents expression of the gene construct. The level of activity depends on the length of the expressed protein products. The absence of the first transmembrane region and part of the cytosolic region decreases the phosphatase activity by approximately 40%. The complete absence of both the first transmembrane and cytosolic regions causes a considerable decrease in enzymatic activity; Croton stellatopilosus [Nualkaew 2013]

Subunits:
- monomer (1 * 30600, it is not known which isoenzyme (PI or PII) is involved in plaunotol biosynthesis, isoenzyme PII, SDS-PAGE); Croton stellatopilosus [Nualkaew 2006]
- tetramer (4 * 58700, it is not known which isoenzyme (PI or PII) is involved in plaunotol biosynthesis, isoenzyme PII, SDS-PAGE); Croton stellatopilosus [Nualkaew 2006]

Molecular weight:
- 232000 Da (isoenzyme PI, it is not known which isoenzyme (PI or PII) is involved in plaunotol biosynthesis, gel filtration); Croton stellatopilosus [Nualkaew 2006]
- 30600 Da (1 * 30600, it is not known which isoenzyme (PI or PII) is involved in plaunotol biosynthesis, isoenzyme PII, SDS-PAGE); Croton stellatopilosus [Nualkaew 2006]
- 34000 Da (isoenzyme PII, it is not known which isoenzyme (PI or PII) is involved in plaunotol biosynthesis, gel filtration); Croton stellatopilosus [Nualkaew 2006]
- 58700 Da (4 * 58700, it is not known which isoenzyme (PI or PII) is involved in plaunotol biosynthesis, isoenzyme PII, SDS-PAGE); Croton stellatopilosus [Nualkaew 2006]

pH optimum:
- 6-6.5 (isoenzyme PI); Croton stellatopilosus [Nualkaew 2006]
- 6.5-7 (isoenzyme PII); Croton stellatopilosus [Nualkaew 2006]

pH range:
- 5-7.5 (pH 5.0: about 65% of maximal activity, pH 7.0: about 60% of maximal activity, isoenzyme II); Croton stellatopilosus [Nualkaew 2006]
- 5-7.5 (pH 5.0: about 80% of maximal activity, pH 7.0: about 45% of maximal activity, isoenzyme I); Croton stellatopilosus [Nualkaew 2006]

Cloning:
- expression in Escherichia coli; Croton stellatopilosus [Nualkaew 2013]

Purification:
- partial purification of isoenzyme PI and isoenzyme PII; Croton stellatopilosus [Nualkaew 2006]

Names used:
- GGPP phosphatase; Croton stellatopilosus [Nualkaew 2006]
- PDP; Croton stellatopilosus [Nualkaew 2013]
- prenyl diphosphate phosphatase; Croton stellatopilosus [Nualkaew 2013]

References:
[Nualkaew 2006] Nualkaew, N.; De-Eknamkul, W.; Kutchan, T.M.; Zenk, M.H. Membrane-bound geranylgeranyl diphosphate phosphatases: purification and characterization from Croton stellatopilosus leaves (2006), Phytochemistry, 67, 1613-1620.
[Nualkaew 2005] Nualkaew, N.; De-Eknamkul, W.; Kutchan, T.; Zenk, M. Geranylgeraniol formation in Croton stellatopilosus proceeds via successive monodephosphorylations of geranylgeranyl diphosphate (2005), Tetrahedron Lett., 46, 8727-8731.
[Nualkaew 2013] Nualkaew, N.; Guennewich, N.; Springob, K.; Klamrak, A.; De-Eknamkul, W.; Kutchan, T.M. Molecular cloning and catalytic activity of a membrane-bound prenyl diphosphate phosphatase from Croton stellatopilosus Ohba (2013), Phytochemistry, 91, 140-147.